Reaction: Putrescine + S-Adenosylmethioninamine <-> 5'-Deoxy-5'-(methylthio)adenosine + Spermidine (SABIO-RK)

Brassica rapa subsp. pekinensis: spermidine synthase (EC 2.5.1.16).
  - Putrescine + S-Adenosylmethioninamine => 5'-Deoxy-5'-(methylthio)adenosine + Spermidine; pH 7.2, 28 °C; concentration(S-Adenosylmethioninamine) 0 to 5e-05 M, Km(S-Adenosylmethioninamine) 6.7e-06 M, concentration(Putrescine) 0.001 M
Homo sapiens: spermidine synthase (EC 2.5.1.16).
  - S-Adenosylmethioninamine + Putrescine => 5'-Deoxy-5'-(methylthio)adenosine + Spermidine; rate law Michaelis-Menten; pH 7.4, 37 °C; concentration(Putrescine) 0 to 0.001 M, Km(Putrescine) 8e-05 M
  - Putrescine + S-Adenosylmethioninamine => 5'-Deoxy-5'-(methylthio)adenosine + Spermidine; rate law Michaelis-Menten; pH 7.4, 37 °C; Km(S-Adenosylmethioninamine) 7e-06 M, concentration(S-Adenosylmethioninamine) 0 to 1e-05 M
  - S-Adenosylmethioninamine + Putrescine => Spermidine + 5'-Deoxy-5'-(methylthio)adenosine; recombinant; pH 7.5, 37 °C; Km(Putrescine) 2e-05 M, kcat 1.9 s^-1, Km(S-Adenosylmethioninamine) 9e-07 M
Mammalia: spermidine synthase (EC 2.5.1.16). Source: Mathematical modeling of polyamine metabolism in mammals (PMID 16709566).
  - Putrescine + S-Adenosylmethioninamine => Spermidine + 5'-Deoxy-5'-(methylthio)adenosine; volume 1 l, Vmax 1.825e-07 M s^-1, concentration(S-Adenosylmethioninamine) 1e-08 M, Ki(S-Adenosylmethioninamine) 8e-07 M, concentration(Putrescine) 1e-08 M, unknown(S-Adenosylmethioninamine) 3e-07 M, concentration(Spermidine) 1e-08 M, unknown(Spermidine) 0.0001 M, unknown(Putrescine) 4e-05 M
Pyrococcus furiosus: spermidine synthase (EC 2.5.1.16), speE (Q8U4G1). Source: The first agmatine/cadaverine aminopropyl transferase: biochemical and structural characterization of an enzyme involved in polyamine biosynthesis in the hyperthermophilic archaeon Pyrococcus furiosus (PMID 17545282).
  - S-Adenosylmethioninamine + Putrescine => 5'-Deoxy-5'-(methylthio)adenosine + Spermidine; rate law Michaelis-Menten; recombinant; pH 7.4, 70 °C; kcat/Km(Putrescine) 23 M^-1 s^-1, Km(Putrescine) 0.007703 M, kcat 0.18 s^-1, concentration(S-Adenosylmethioninamine) 0.0001 M
Thermotoga maritima: spermidine synthase (EC 2.5.1.16).
  - S-Adenosylmethioninamine + Putrescine => Spermidine + 5'-Deoxy-5'-(methylthio)adenosine; recombinant; pH 7.5, 80 °C; kcat 22.7 s^-1
Thermotoga maritima: spermidine synthase (EC 2.5.1.16), speE (Q9WZC2). Source: Structure and mechanism of spermidine synthases (PMID 17585781).
  - S-Adenosylmethioninamine + Putrescine => Spermidine + 5'-Deoxy-5'-(methylthio)adenosine; recombinant; pH 7.5, 37 °C; Km(Putrescine) 1.9e-05 M, kcat/Km(S-Adenosylmethioninamine) 1.027e+06 M^-1 s^-1, kcat 0.77 s^-1, kcat/Km(Putrescine) 4.053e+04 M^-1 s^-1, Km(S-Adenosylmethioninamine) 7.5e-07 M